Type: complex
Organism: Homo sapiens

Curated causal relations that act on it:
ACE2 (Angiotensin-converting enzyme 2) is a component of [this complex].
  Evidence (PMID 18554741; Chlorocebus aethiops, Vero cell): Cell entry of severe acute respiratory syndrome coronavirus (SARS-CoV) is mediated by the viral spike (S) protein. Amino acids 319-510 on the S protein have been mapped as the receptor-binding domain (RBD), which mediates binding to the SARS-CoV receptor angiotensin converting enzyme 2 (ACE2) on SARS-CoV susceptible cells. Here, we demonstrate that the RBD spike protein alone can be internalized together with ACE2. We propose that after binding to ACE2, the RBD spike protein activates the ACE2 mediated cellular endocytosis signal pathway, by which SARS-CoV enters the susceptible cells.

S (Spike glycoprotein, Severe acute respiratory syndrome-related coronavirus) is a component of [this complex].
  Evidence (PMID 18554741; Chlorocebus aethiops, Vero cell): Cell entry of severe acute respiratory syndrome coronavirus (SARS-CoV) is mediated by the viral spike (S) protein. Amino acids 319-510 on the S protein have been mapped as the receptor-binding domain (RBD), which mediates binding to the SARS-CoV receptor angiotensin converting enzyme 2 (ACE2) on SARS-CoV susceptible cells. Here, we demonstrate that the RBD spike protein alone can be internalized together with ACE2. We propose that after binding to ACE2, the RBD spike protein activates the ACE2 mediated cellular endocytosis signal pathway, by which SARS-CoV enters the susceptible cells.

Regulated entity: Spike protein-ACE2
Identifier: SIGNOR-C240
Members: S, ACE2